Candidate Homo sapiens genes, from OCR of the figure and alias matching: LYST, CHRDL1

Caption: Schematic representation of the anthocyanin biosynthesis pathway. Enzymes involved in the biosynthesis pathway are shown in red. CHS—chalcone synthase; CHI—chalcone isomerase; F3H—flavanone 3-hydroxylase; F3′H—flavonoid 3′-hydroxylase; F3′5′H—flavonoid 3′5′- hydroxylase; DFR—dihydroflavonol 4-reductase; ANS—anthocyanidin synthase; UFGT— UDP-glycosyl transferase. Chrysanthemum flowers only accumulate cyanidin-based anthocyanins; therefore, the cyanidin pathway is indicated by a solid arrow line. The dotted box indicates pelargonidin and delphinidin synthesis, which are naturally absent in chrysanthemum petals. The colored anthocyanin background represents the respective color attributed by that particular compound.
Paper: Anthocyanins in Floral Colors: Biosynthesis and Regulation in Chrysanthemum Flowers. Manjulatha Mekapogu, et al. Int J Mol Sci. 2020 Sep;21(18):6537. PMC7554973, F1
Pathway figure: Anthocyanin biosynthesis pathway
